NSUN4 catalyzes RNA 5-methylcytosine mark on mitochondrial double-stranded RNAs, which are recognized by C1QBP, promoting RNA degradation by the mitochondrial degradosome complex (Human).
GO-CAM causal activity model. Organism: Homo sapiens.

Steps, upstream to downstream:
1. RNA methyltransferase activity, enabled by NSUN4 [PMID 39019044]
   occurs in: mitochondrial matrix [PMID 39019044]
   part of: mitochondrial RNA modification (part of mitochondrial RNA catabolic process) [PMID 39019044]
   provides input for step 2 (C1QBP C5-methylcytidine-containing RNA reader activity) [PMID 39019044]

2. C5-methylcytidine-containing RNA reader activity, enabled by C1QBP [PMID 39019044]
   occurs in: mitochondrial matrix [PMID 39019044]
   part of: mitochondrial RNA catabolic process [PMID 39019044]
   provides input for step 3 (mitochondrial degradosome 3'-5'-RNA exonuclease activity) [PMID 39019044]

3. 3'-5'-RNA exonuclease activity, enabled by mitochondrial degradosome (made of PNPT1, SUPV3L1) [PMID 19509288]
   occurs in: mitochondrial matrix [PMID 19509288]
   part of: mitochondrial RNA catabolic process [PMID 19509288]

Gene products: C1QBP, NSUN4, PNPT1, SUPV3L1